Candidate Homo sapiens genes, from OCR of the figure and alias matching: AGRP, FBN1, TLR4, SOD2

Caption: The possible central and peripheral effects of asprosin. In the hypothalamus, asprosin enhances the activity of AgRP neurons through activating G proteins-cAMP-PKA pathway, leading to increased appetite. In the liver, asprosin binds to OLFR734 to enhance the production and release of glucose via CREB pathway. Of note, the orexigenic and glucogenic roles of asprosin remain controversial. In the pancreatic β-cells, asprosin binds to TLR4 to promote inflammation and apoptosis of these cells and reduce insulin secretion through stimulating TLR4/JNK-mediated pathway and inhibiting cAMP levels. In MSCs, asprosin prevents these cells from oxidative stress-induced apoptosis and death by activating ERK1/2-SOD2 pathway. In the skeletal muscle, asprosin activates PKCδ/SERCA2-mediated ER stress/inflammation pathways to promote IR.
Paper: Asprosin: A Novel Player in Metabolic Diseases. Mingyang Yuan, et al. Front Endocrinol (Lausanne). 2020;11:64. PMC7045041, F1
Pathway figure: Possible central and peripheral effects of asprosin
